One subsystem of iSB619, a genome-scale metabolic model of Staphylococcus aureus subsp. aureus N315: 1 reaction and 1 gene.

1. Alcohol dehydrogenase (methanol), EC 1.1.1.244
   Methanol + NAD+ ⇌ Formaldehyde + H+ + NADH  (cytosol)
   Genes: SA_RS06645
   Rhea 19402, 19401; KEGG R00605; MetaNetX MNXR95708

Subsystem: Methane Metabolism